Organism: Dorea formicigenerans ATCC 27755
Source: RegPrecise 3
Regulator type: Transcription factor
Size: 2 genes in 1 operons
Method: comparative genomics reconstruction; positions are relative to the first gene's start codon

Regulated operons:
Operon pdxS-pdxT
  Site: AACTGGCTT-(15)-AACTGGATA-(8)-ATACCAGTT at -141 (score 12.3)
  pdxS (DORFOR_02364): Pyridoxine biosynthesis glutamine amidotransferase, synthase subunit (EC 2.4.2.-)
  pdxT (DORFOR_02363): Pyridoxine biosynthesis glutamine amidotransferase, glutaminase subunit (EC 2.4.2.-)

Regulon: PdxR regulon
Biological process: Pyridoxine biosynthesis
Effector: Pyridoxal-5-phosphate
Regulator family: GntR/MocR
Regulator locus tag: DORFOR_00757
Regulog: PdxR - Clostridia-3
